Reaction: 4-(dimethylamino)azobenzene + NADP(+) + H2O = H(+) + 4-(dimethylamino)phenylazoxybenzene + NADPH
Mass and charge balanced.

The same reaction in each source database:
- Rhea: 4-(dimethylamino)azobenzene + NADP(+) + H2O = 4-(dimethylamino)phenylazoxybenzene + NADPH + H(+)

Names: 4-(dimethylamino)phenylazoxybenzene reductase
EC numbers: 1.7.1.11 (4-(dimethylamino)phenylazoxybenzene reductase)
Source identifiers: Rhea 19789
MetaNetX MNXR197365
